Organism: Saccharolobus islandicus (strain L.S.2.15 / Lassen #1) (Sulfolobus islandicus)

Member: Geranylgeranylglyceryl phosphate synthase, gene LS215_1988, UniProt C3MRH0, EC 2.5.1.41
  sn-glycerol 1-phosphate + (2E,6E,10E)-geranylgeranyl diphosphate = sn-3-O-(geranylgeranyl)glycerol 1-phosphate + diphosphate [RHEA:23404]
  Cofactors: Mg(2+)
  Location: Cytoplasm
  Evidence for the pathway: by sequence model
Member: CDP-archaeol synthase, gene carS (LS215_1460), UniProt C3MQ04, EC 2.7.7.67
  2,3-bis-O-(geranylgeranyl)-sn-glycerol 1-phosphate + CTP + H(+) = CDP-2,3-bis-O-(geranylgeranyl)-sn-glycerol + diphosphate [RHEA:25690]
  Cofactors: Mg(2+)
  Location: Cell membrane; Multi-pass membrane protein
  Evidence for the pathway: by sequence model
Member: Glycerol-1-phosphate dehydrogenase [NAD(P)+], gene egsA (LS215_1478), UniProt C3MQ22, EC 1.1.1.261
  sn-glycerol 1-phosphate + NAD(+) = dihydroxyacetone phosphate + NADH + H(+) [RHEA:21412]
  sn-glycerol 1-phosphate + NADP(+) = dihydroxyacetone phosphate + NADPH + H(+) [RHEA:21416]
  Cofactors: Zn(2+)
  Location: Cytoplasm
  Evidence for the pathway: by sequence model

Pathway: glycerophospholipid metabolism (membrane lipid metabolism) in Saccharolobus islandicus (strain L.S.2.15 / Lassen #1) (Sulfolobus islandicus).
